SSRP1 (structure specific recognition protein 1)
Signalling relations curated in SPIKE. Organism: Homo sapiens.

- Member of: POL II holo-elongation (complex); FACT complex (complex)
- Upstream: DZIP3 inhibits (-) the FACT complex-H2A interaction by mrna stability, acting on SSRP1 [Zhou 2008, PMID 18206970]
- Upstream: CK2 inhibits (-) SSRP1 by phosphorylation [Li 2005, PMID 15659405]
- Interacts with: ROBO2 (IP) [PMID 16169070, 16713569]; MCM5 (IP) [PMID 16902406]; MCM6 (IP) [PMID 16902406]; EXOSC10 (Y2H) [PMID 15231747, 17145710]; MCC (Y2H) [PMID 17145710]; DDX21 (Y2H) [PMID 17145710]; NEK9 (IP) [PMID 16902406]; SUPT16H (IP) [PMID 16902406]; MCM4 (IP) [PMID 16902406]; AMY1C (Y2H) [PMID 16169070]; RAN (IP) [PMID 16189514]; ACTB (Y2H) [PMID 17145710]; MCM2 (IP) [PMID 16902406]; MCM7 (IP) [PMID 16902406]; MCM3 (IP) [PMID 16902406]; MYCBP (IP) [PMID 16169070]